Automatic matches of the figure's words to Homo sapiens gene names (unchecked): SPHK1, CPTP, CERK, SPHK2

Caption: De novo ceramide (Cer) synthesis takes place in the endoplasmic reticulum (ER). Cer is delivered by ceramide transport protein (CERT) or vesicular transport to the Golgi for synthesis of ceramide-1-phosphate (C1P) (by ceramide kinase, CERK), sphingomyelin (SM), and glucosylceramide (GluCer). Four-phosphate adaptor protein 2 (FAPP2) then transports GluCer to the trans-Golgi for biosynthesis of complex glycosphingolipids (GSLs). SM and GSLs are delivered to the plasma membrane by vesicular transport and C1P by a C1P-specific transfer protein (CPTP). For signalling at the plasma membrane, sphingomyelinase (SMase), ceramidase (CDase), and sphingosine kinases (SphK) produce the bioactive metabolites Cer, sphingosine (Sph) and sphingosine-1-phosphate (S1P), respectively. S1P is then transported across the membrane. Membrane sphingolipids are internalized by the endocytic pathway and in the lysosome they are degraded by acidic forms of SMase, glycosidase (GCase) and CDase. The Sph formed can be metabolized to glycerolipids after phosphorylation by SphKs (probably SphK1) and cleavage by S1P lyase (SPL) or reutilized for sphingolipid synthesis in the salvage pathway. In the nucleus, SphK2-produced S1P inhibits histone deacetylases.
Paper: Sphingolipid metabolites in inflammatory disease. Michael Maceyka, et al. Nature. 2014 Jun 5;510(7503):58-67. PMC4320971, F2
Pathway figure: Sphingolipid metabolites in inflammatory disease
